# CRTC3 (CREB regulated transcription coactivator 3)

Organism: Homo sapiens
Source: CollecTRI2
Regulator class: transcription cofactor
Content: signed links from curated resources and from text mining of abstracts (ExTRI2); counts in brackets are statements of an increase or a decrease

Activated targets (10):
- CREB1 (cAMP responsive element binding protein 1): ExTRI2; PMID 15466468
- CYP19A1 (cytochrome P450 family 19 subfamily A member 1): ExTRI2; PMID 23584792, 26946412
- IL10 (interleukin 10): ExTRI2 (5 up, 0 down); PMID 23241891, 25351958, 33988718, 29176673
- MIR206 (microRNA 206): ExTRI2; PMID 29784793
- MITF (melanocyte inducing transcription factor): ExTRI2 (5 up, 1 down); PMID 32226536, 31176710, 34803425, 33741716
- OCA2 (OCA2 melanosomal transmembrane protein): ExTRI2 (2 up, 0 down); PMID 34010639
- PPARGC1A (PPARG coactivator 1 alpha): ExTRI2 (2 up, 0 down); PMID 21536665, 16980408
- RGS2 (regulator of G protein signaling 2): ExTRI2 (3 up, 1 down); PMID 21164481, 33947275
- STAR (steroidogenic acute regulatory protein): ExTRI2 (2 up, 0 down); PMID 31604124
- UCP1 (uncoupling protein 1): ExTRI2 (2 up, 0 down); PMID 30506739, 27461402

Repressed targets (5):
- ADCY1 (adenylate cyclase 1): ExTRI2; PMID 21164481
- CSF3 (colony stimulating factor 3): ExTRI2; PMID 29078378
- VEGFA (vascular endothelial growth factor A): ExTRI2; PMID 29784793
- STK11 (serine/threonine kinase 11): ExTRI2; PMID 30506739
- BCL2 (BCL2 apoptosis regulator): ExTRI2 (1 up, 1 down); PMID 33741716

Targets with no sign in the literature, given a positive sign by the database's default rules (3):
- SLC2A4 (solute carrier family 2 member 4): ExTRI2; PMID 28322447
- AREG (amphiregulin): ExTRI2; PMID 37730843
- TNFSF11 (TNF superfamily member 11): ExTRI2; PMID 30377251
